Pathway: (2,4-dichlorophenoxy)acetate degradation
Organism: Cupriavidus pinatubonensis (strain JMP 134 / LMG 1197) (Cupriavidus necator (strain JMP 134))

Class: Xenobiotic degradation

Member: Alpha-ketoglutarate-dependent 2,4-dichlorophenoxyacetate dioxygenase, gene tfdA (Reut_D6479), UniProt P10088, EC 1.14.11.-
  (2,4-dichlorophenoxy)acetate + 2-oxoglutarate + O2 = 2,4-dichlorophenol + glyoxylate + succinate + CO2 [RHEA:48984]
  Cofactors: Fe(2+)
  Regulation: Activated by ascorbate.
Member: 2,4-dichlorophenol 6-monooxygenase, gene tfdB (Reut_D6462), UniProt P27138, EC 1.14.13.20
  2,4-dichlorophenol + NADPH + O2 + H(+) = 3,5-dichlorocatechol + NADP(+) + H2O [RHEA:20920]
  Cofactors: FAD
  Function: Transforms 2,4-dichlorophenol (2,4-DCP) into 3,5-dichlorocatechol.
